MNXR173292: Cellobiose:quinone 1-oxidoreductase

Reaction: D-cellobiono-1,5-lactone (MNXM2353) + a quinol (MNXM4100) = C15602 (MNXM496895) + alpha-cellobiose (MNXM726889)
Not balanced or not checked.
Compounds:
- D-cellobiono-1,5-lactone (MNXM2353; chebi:17863), C12H20O11, charge 0, SMILES O=C1O[C@H](CO)[C@@H](O[C@@H]2O[C@H](CO)[C@@H](O)[C@H](O)[C@H]2O)[C@H](O)[C@H]1O
- a quinol (MNXM4100; metacycM:Reduced-Quinones), C6H2O2*4, charge 0, SMILES [*]C1=C([*])C(O)=C([*])C([*])=C1O
- C15602 (MNXM496895; seedM:cpd19168)
- alpha-cellobiose (MNXM726889; chebi:28676), C12H22O11, charge 0, SMILES OC[C@H]1O[C@@H](O[C@H]2[C@H](O)[C@@H](O)[C@@H](O)O[C@@H]2CO)[C@H](O)[C@@H](O)[C@@H]1O
EC numbers: 1.1.99.18 (cellobiose dehydrogenase (acceptor))

The same reaction in each source database:
- ModelSEED rxn15322 (Cellobiose:quinone 1-oxidoreductase; R02365): alpha-Cellobiose + C15602 = Cellobiose-1,5-lactone + p-Hydroquinone
